Regulon: ykoK regulon
Species: Mycobacterium abscessus ATCC 19977
Database: RegPrecise 3
Biological process: Magnesium homeostasis
Effector: Magnesium ion, (Mg2+)
Regulator family: RF00380
Regulog: ykoK - Mycobacteriaceae
Regulator type: RNA regulatory element
Size: 1 genes in 1 operons
Method: comparative genomics reconstruction; positions are relative to the first gene's start codon

Regulated operons:
- COG1914. Element: GTCAGCACCTCGCTA... at -536 (score 137). Genes: COG1914 (MAB_4716c): Divalent cation-transport integral membrane protein.
